Reaction catalysed:
- ent-copalyl diphosphate = ent-sandaracopimara-8(14),15-diene + diphosphate
Rhea reactions: ent-copalyl diphosphate = ent-sandaracopimara-8(14),15-diene + diphosphate (RHEA:25536)
Cofactors recorded on its proteins: Mg(2+) (3)
Pathways recorded on its proteins:
- Secondary metabolite biosynthesis; terpenoid biosynthesis (2)

Swiss-Prot proteins (3 in 3 organisms):
- Oryza sativa subsp. japonica (Rice): KSL10 (Q2QQJ5)
- Physcomitrium patens (Spreading-leaved earth moss) (Physcomitrella patens): CPS/KS (A5A8G0)
- Ricinus communis (Castor bean): KSL3 (B9SIL7)

This is EC 4.2.3.29, ent-sandaracopimaradiene synthase.
Other names: ent-sandaracopimara-8(14),15-diene synthase
Class: Lyases (EC 4.-.-.-) > Carbon-oxygen lyases (EC 4.2.-.-) > Acting on phosphates (EC 4.2.3.-)
Comments:
- ent-sandaracopimaradiene is a precursor of the rice oryzalexins A-F.
- Phytoalexins are diterpenoid secondary metabolites that are involved in the defense mechanism of the plant, and are produced in response to pathogen attack through the perception of elicitor signal molecules such as chitin oligosaccharide, or after exposure to UV irradiation.
- As a minor product, this enzyme also forms ent-pimara-8(14),15-diene, which is the sole product of EC 4.2.3.30.
- Ent-pimara-8(14),15-diene is not a precursor in the biosynthesis of either gibberellins or phytoalexins.
